Pathway: XMP biosynthesis via salvage pathway
Organism: Lactobacillus delbrueckii subsp. bulgaricus (strain ATCC 11842 / DSM 20081 / BCRC 10696 / JCM 1002 / NBRC 13953 / NCIMB 11778 / NCTC 12712 / WDCM 00102 / Lb 14)

Class: Purine metabolism

Sub-pathway: XMP from xanthine
Step 1 of 1: Xanthine phosphoribosyltransferase, gene xpt (Ldb0296), UniProt Q1GBU9, EC 2.4.2.22
  XMP + diphosphate = xanthine + 5-phospho-alpha-D-ribose 1-diphosphate [RHEA:10800]
  Location: Cytoplasm
  Evidence for the pathway: by sequence model
